Curated chemical-gene interactions, Comparative Toxicogenomics Database
Organism: Mus musculus

The compound results in decreased expression of mRNA:
- Aars1, Aasdh, Aass, Abcb11, Abcb4, Abcc2, Abcg2, Abcg8, Abtb1, Acads, Acbd6, Acsm5, Actr1a, Acyp1, Adipor2, Aff1, Aff4, Agfg1, Ago2, Agpat3, Agrn, Ahsa2, Aifm1, Akap17b, Akap8l, Akr1c6, Aktip, Albfm1, Als2, Anapc2, Anapc4, Anapc5, Anapc7, Ank, Ankib1, Ankle2, Ankrd16, Ankrd28, Anp32a, Aox3, Ap1b1, Apc, Api5, Aplp2, Apmap, Apol7a, Apool, Arel1, Arfgef1, Arhgap21, Arhgap5, Arhgef11, Arhgef19, Arhgef5, Arl5a, Arl8b, Armc6, Asah1, Asb2, Atad1, Atad2b, Ate1, Atg101, Atg12, Atg2b, Atm, Atp11c, Atp1a1, Atp23, Atp8b1, Atraid, Axin1, Azi2, B3gnt2, B4gat1, B9d2, Baat, Bag1, Bahcc1, Baz2a, Bcap31, Bcs1l, Bdh1, Bhlhe40, Bltp3a, Bltp3b, Blvra, Bmpr2, Bnip3, Bop1, Borcs6, Bpnt1, Brd7, Brf2, Brk1, Brms1, Brox, Bscl2, Bud13, C2, C8a, Cacybp, Calm3, Camk2b, Camta2, Cand1, Cant1, Capn5, Cask, Casp7, Cblb, Cbx3, Cc2d1a, Ccdc127, Ccpg1, Cct2, Cd55, Cd59b, Cd99l2, Cdc42bpa, Cdipt, Cdk6, Xtbd1, Ceacam1, Cenpb, Cep85, Cept1, Ces2a, Cfhr2, Cfhr4, Cfl2, Cgnl1, Chchd4, Chchd6, Chd2, Chd8, Chd9, Chmp3, Chmp6, Chrd, Cib1, Cilk1, Cldn5, Clip1, Cln3, Clock, Cmtm6, Cmtr1, Cnep1r1, Cnot1 (PMID 34813904)
- Cnot6, Cnot7, Cnpy2, Coa8, Cog8, Copa, Cops3, Cops5, Cox10, Cox15, Cpn1, Cpn2, Cpne2, Cpped1, Creb3, Crebrf, Crtc3, Csde1, Csnk1g2, Csnk2a1-ps3, Csnk2a2, Csrnp2, Csrp2, Ctnna1, Ctns, Cul1, Cul5, Cwf19l2, Cyb561a3, Cyld, Cyp2j5, Cyp4f13, mt-Cytb, Dag1, Dap3, Dcaf15, Dcaf6, Dcun1d2, Dcun1d4, Ddx21, Ddx39b, Ddx54, Decr1, Dedd, Dedd2, Derl2, Dhdds, Dhx30, Dhx33, Dhx37, Dhx38, Dlg5, Dmgdh, Dnajb6, Dnajc11, Dnajc4, Dnajc7, Dnm1l, Dok3, Dolpp1, Dpyd, Dpys, Dus1l, Dusp3, Dym, Echs1, Ecsit, Edc4, Edem1, Edf1, Eea1, Efnb1, Eif2a, Eif2ak2, Eif2b3, Eif2s2, Eif3d, Eif3l, Eif4e2, Elk4, Eloa, Emc10, Emc3, Ephb4, Ercc3, Ergic1, Eri1, Errfi1, Esco1, Ets1, Exd2, Exoc2, Exoc5, Ext2, Extl3, F10, F2, Faah, Faap100, Fadd, Fads2, Faf1, Fam13b, Fam185a, Fam20a, Fam3c, Fam53a, Farsb, Fbrsl1, Fbxw5, Fdft1, Fgf1, Fgfr1op2, Fhip1b, Fhip2b, Fkbp9, Flnb, Fmr1, Focad, Fpgs, Frs2, Fryl, Ftl1, G3bp1, Gab1, Gak, Galk2, Gapvd1, Gars1, Gatc, Gbe1, Gbf1, Gc, Gcdh, Gcgr, Gck, Gclm, Gdi1, Ggcx, Ggnbp1, Ghr, Gimap6, Gins1, Gle1, Glo1, Gltpd2, Glul, Glyr1, Golgb1, Gorasp1 (PMID 34813904)
- Gpat4, Gpatch11, Gpbp1, Gpn2, Ackr5, Grpel1, Gspt1, Qtman, Gtf2e2, Gtf2f1, Gtf2h1, Gtf2h3, Guk1, Gvin2, H2ac18, H2ac20, Habp2, Hdac3, Hdgfl2, Heatr1, Hectd1, Hif1a, Hipk1, Hipk3, Hivep1, Hmgcs2, Hmgn1, Hmgxb3, Hnf4a, Hnrnpu, Hps6, Hsd17b11, Hsd3b2, Hsf1, Hsp90aa1, Hspa4l, Idh3a, Ifi27l2a, Ifi44, Ifih1, Igf2r, Igfbp3, Igip, Igtp, Il11ra1, Il1rap, Ilrun, Impa1, Inafm2, Inpp5k, Inppl1, Insr, Ints1, Ints10, Ints3, Ipo8, Ipo9, Irgm2, Isy1, Itgb5, Itpr1, Itpr2, Itpripl1, Jmjd8, Kansl2, Kat6a, Katnip, Kbtbd4, Kcmf1, Kctd10, Kdm5d, Kdm6b, Kdm7a, Kidins220, Klhdc4, Klhl17, Klhl24, Klhl26, Klhl3, Klhl9, Kmt2a, Kmt2c, Kmt2d, Kpna4, Lactb2, Lamtor1, Lamtor3, Larp4b, Lasp1, Lcorl, Lemd2, Lias, Lipa, Llgl1, Llgl2, Lmnb2, Lrif1, Lrp1, Lrp4, Lrrc28, Lrrk1, Lsm14b, Lsm4, Lypla1, Lzts2, Mad2l1bp, Mafg, Maged2, Man2a2, Man2b1, Mapk14, Mapk8, Marf1, Mast2, Mblac2, Mcee, Mcl1, Mcrip1, Med12, Med26, Med6, Mff, Mfn1, Mfn2, Mgrn1, Mia2, Mib2, Mier2, Mindy1, Mipep, Mkrn2, Mlst8, Mlycd, Mnat1, Mon2, Morc2a, Mphosph10, Mroh1, Mrpl2, Mrpl46, Mrps16, Mrps26, Mrps34, Mrps9, Msantd4, Msh6, Mtap, Mterf1a, Mtg1, Mtmr1 (PMID 34813904)
- Mtmr2, Mtrf1, Mtrfr, Mtx2, Mvb12a, Mxd4, Mycl, Myh9, Mylk, Myo9b, Naa40, Naca, Naip3l1, Nap1l4, Napg, Naxd, Ncbp3, Nckap1, Ncoa2, Ndel1, Ndufa8, Necap2, Nfe2l1, Nrf1, Nfkbie, Nipal3, Nisch, Nit2, Noa1, Nod1, Notum, Nr1h4, Nrdc, Nsd2, Nsd3, Nsmce1, Nsun2, Nudt19, Nup155, Nup210, Nup93, Nup98, Oat, Ociad1, Ogfod3, Ogfr, Opa1, Oplah, Pabpc1, Pacs2, Paip2, Pak4, Pam, Parp14, Patl1, Pcbp4, Pcnp, Pcnx1, Pdcd2, Pdcd4, Pdia6, Pdilt, Pds5b, Pex1, Pex14, Pex6, Pex7, Pfas, Pfdn1, Pgam5, Pggt1b, Pgls, Pgm1, Phax, Pheta1, Phf6, Pias1, Pick1, Pik3c2a, Pik3ca, Pik3cb, Pik3r1, Pip5k1c, Pitpna, Pkp4, Plaat3, Plcb1, Plcb3, Plekhm2, Plin3, Plin5, Plk3, Pllp, Pnkp, Pnpla2, Podxl, Poglut1, Poldip2, Poldip3, Poli, Poll, Polr1e, Polr3b, Polr3f, Polrmt, Pomp, Pon1, Pon2, Ppfia1, Ppil3, Ppm1m, Ppme1, Ppp2ca, Ppp2r5a, Ppp2r5e, Ppp3cb, Ppp4r3a, Ppp6c, Ppp6r2, Pradc1, Prdm2, Prdx1, Prkaca, Prkci, Prkd2, Prpf18, Prps1, Prr13, Prr14, Prrc2b, Psip1, Pskh1, Psma3, Psma6, Psmb6, Psmc2, Psmc4, Psmd12, Psmd4, Psmd8, Psme4, Psmf1, Psmg2, Ptbp1, Ptcd3, Pten, Ptk2, Ptpn11, Ptpn4, Ptpre, Pts (PMID 34813904)
- Pum1, Pwwp3a, Pygo2, R3hcc1, Rab1a, Rab22a, Rab5c, Rabgef1, Rabggta, Rabl3, Rac1, Raf1, Rala, Ramac, Rap2a, Rb1cc1, Rbbp4, Rbm12b1, Rbm25, Rbm45, Rbm5, Rbpms, Rdh5, Repin1, Rgs3, Rhbdf1, Rhno1, Rin3, Riok3, Ripk1, Rit1, Rlim, Rmnd1, Rnf169, Rnf19a, Rnf213, Rnf214, Rnf8, Rnmt, Rnpep, Rnpepl1, Rpap3, Rpl13a, Rpl21, Rpl21-ps4, Rpl23a-ps3, Rpl24, Rpl27a, Rpn2, Rprd1b, Rps13, Rps14, Rps6ka1, Rps6kb1, Rptor, Rspo3, Rtf2, Rxrb, Ryk, Sae1, Sap130, Sbf1, Sbf2, Sbno1, Scamp1, Scamp2, Scap, Scfd1, Sdc2, Sdha, Sec22a, Sec24d, Selenop, Sema4a, Sema4b, Serinc3, Serp1, Setd3, Sf3b1, Sft2d2, Sfxn5, Sgpp1, Sh3bgrl, Sh3gl1, Shf, Shmt1, Sin3a, Sipa1l1, Slc16a7, Slc19a2, Slc25a16, Slc25a45, Slc25a46, Slc30a9, Slc35b2, Slc35b4, Slc35e1, Slc35e3, Slc39a7, Slc6a12, Slc6a13, Slc9a1, Slco1a1, Slco1b2, Slx9, Smap2, Smarcd2, Smc6, Smg6, Smpdl3a, Smu1, Snrpa1, Snx11, Snx17, Snx21, Snx6, Snx8, Socs6, Sox5, Spata13, Specc1l, Spef1, Spns1, Sppl2a, Sppl2b, Sppl3, Sptlc2, Srgap2, Srp54a, Srpk1, Srrm2, Ssu72, St3gal3, Stam, Stambp, Stau1, Stk38l, Strbp, Strip1, Stx12, Stx8, Sub1, Suclg1, Suds3, Supt3, Supt6, Supv3l1, Suz12, Swi5, Syt1 (PMID 34813904)
- Szrd1, Tacc1, Taf15, Taldo1, Tap2, Tbc1d22a, Tceal1, Tcf12, Tdrd7, Tesk1, Tex264, Tfdp1, Tgfbrap1, Them4, Thoc7, Timm9, Timmdc1, Tipin, Tkt, Tlk1, Tmed2, Tmem167b, Tmem183a, Tmem201, Tmem204, Tmem242, Tmem250, Tmem263, Cdc50a, Tmem33, Tmem64, Tmem87a, Tmf1, Tnks2, Tnrc6c, Tom1l1, Tpi1, Tpr, Trap1, Trappc14, Triobp, Trip4, Trmt1l, Trp53bp1, Trp53inp2, Tsc2, Tstd2, Ttc19, Ttc27, Ttc39b, Ttll12, Ttyh2, Tubb5, Tubg1, Tulp4, Twf1, Txnl4b, Txnrd2, Tymp, Uaca, Uba7, Ubap2, Ube2a, Ube2d2a, Ube2e3, Ube2h, Ube2k, Ube2l3, Ube2n, Ube3a, Ube3b, Ube3c, Ube4b, Ubr5, Uggt1, Ugt3a2, Unc119b, Uqcc1, Uqcc2, Usf3, Uso1, Usp20, Usp24, Usp4, Usp9x, Utp6, Uvrag, Vamp8, Vav2, Vcf1, Vdac2, Vdac3, Vegfa, Vps18, Vps53, Vps54, Vrk3, Wbp2, Wbp4, Wdr5, Wdr7, Wtip, Xpo1, Xpot, Yipf4, Ywhaq, Zbtb17, Zbtb22, Zbtb44, Zbtb5, Zcchc24, Zdhhc17, Zdhhc7, Zer1, Zfc3h1, Zfp157, Zfp282, Zfp322a, Zfp369, Zfp445, Zfp451, Zfp512b, Zfp609, Zfp617, Zfp62, Zfp622, Zfp637, Zfp758, Zfp81, Zfx, Zfyve26, Zkscan5, Zmym2, Zmym3, Znfx1, Znhit2, Zpr1 (PMID 34813904)

The compound results in increased expression of mRNA:
- Aamp, Abcf3, Abhd17a, Abhd8, Acbd5, Aco2, Acot13, Acsf2, Acsm1, Actg1, Actn4, Actr3, Acy3, Adamts7, Adap2, Adh5, Adipor1, Adrm1, Afdn, Ahcy, Ahcyl1, Ahdc1, Aida, Akap1, Akap13, Akr1a1, Akr1c14, Alcam, Aldh18a1, Aldh7a1, Aldoc, Alg1, Alg6, Alyref, Ankrd49, Anpep, Anxa11, Anxa5, Anxa6, Ap1m1, Ap2a1, Ap2m1, Apcs, Apoh, Apol9b, App, Arf5, Arhgdib, Arid1a, Arid1b, Arl1, Arpc1a, Arpc3, Arrb2, Ascc1, Ascc2, Asgr1, Asgr2, Aspdh, Ass1, Atg3, Atp5f1d, Atp5me, Atp5mj, Atp6v0a1, Atp6v1d, Atpaf2, Atxn10, Atxn7l3b, Aup1, B4galnt1, Bach1, Bad, Bap1, Bcl2l1, Bcl2l13, Becn1, Bet1l, Bhmt, Bin2, Bloc1s1, Bpifb4, Brd3, Brix1, Btg3, Bzw1, C1qbp, C1qc, C1rb, C3, Cadm1, Calr, Camk1, Canx, Capns1, Capzb, Cbs, Ccdc124, Ccdc125, Ccdc174, Ccdc47, Ccdc59, Ccl9, Ccs, Cct3, Cct7, Cd164, Cd300lg, Cd47, Cd59a, Cd82, Cdc37, Cdk16, Cdk4, Cdk5, Cdk5rap3, Cdk8, Cdkn1b, Cdo1, Cenpv, Ces2g, Cggbp1, Chaserr, Chchd3, Chd1, Chka, Chmp2a, Ciao2b, Cldn2, Cldnd1, Clec4a1, Clk2, Clpp, Clptm1, Clptm1l, Clta, Cmah, Cmas, Cmip, Cmpk1, Cmtm8, Cnih4, Cnot3, Cnot4, Cnpy3, Cnrip1, Coa3, Col4a1, Col4a2, Commd6 (PMID 34813904)
- Copb2, Cope, Cops7a, Copz1, Coq5, Cotl1, mt-Co2, Cox4i1, Cox5b, Cox6a1, Cox6b1, Cox8a, Cpsf6, Crls1, Crybb3, Cryz, Csrp1, Ctsa, Ctsl, Cxcl12, Cyb5r3, Cygb, Cyp17a1, Cyp1a2, Cyp2b10, Cyp2c29, Cyp2c55, Cyp2d26, Cyp46a1, Dad1, Dapk1, Dapk3, Dctn1, Ddx1, Ddx3x, Ddx41, Ddx52, Dele1, Depdc7, Derl1, Dhcr24, Dhcr7, Dhrs11, Dhrsx, Dlst, Dnajc15, Dnajc2, Dnajc21, Dnajc3, Dpp9, Dpy30, Dsp, Dtnb, Dusp23, E2f4, Ears2, Ech1, Echdc2, Ecm1, Eef1b2, Eef1d, Egfr, Ehd3, Ehmt2, Eif1ad7, Eif2ak1, Eif3b, Eif3c, Eif3i, Eif4ebp2, Eif5a, Ell2, Eloc, Elp2, Elp3, Emc2, Emc6, Emc8, Eng, Enpp1, Enpp4, Ep300, Epb41, Eprs1, Eps8l2, Erlec1, Erp29, Erp44, Etf1, Exosc1, Exosc2, Exosc7, Ext1, F7, Fads6, Faf2, Fah, Fam120a, Fam162a, Fam168a, Fam193a, Fam3a, Fam50a, Fam98c, Fance, Fastk, Fbh1, Fbxo34, Fers, Fga, Fgb, Fh1, Fis1, Flad1, Flot1, Foxn3, Foxp4, Fscn1, Ftcd, Fuom, Furin, Gaa, Ganc, Gata6, Gatad1, Gatd1, Gch1, Gckr, Gde1, Get3, Gins4, Gkap1, Gmeb2, Gmppa, Gmppb, Gnai2, Gng5, Gngt2, Gnmt, Gnptg, Gpt, Gpx1, Grcc10, Grhpr, Grtp1, Gsk3a, Gss, Gstm7, Gstp1, Gtf2h4 (PMID 34813904)
- H13, H2ac12, H2az1, H2-D1, H2-K2, H2-Q10, H2-Q6, H2-T23, H3c1, H4c18, H4c9, Hax1, Hdhd2, Hdlbp, Herc2, Hgs, Hgsnat, Hint3, Hmga1, Hmgn2, Hnf1a, Hnf1b, Hpd, Hpn, Hprt1, Hps4, Hsbp1, Hsd11b1, Hsd3b7, Hsf4, Hspbp1, Htra2, Hykk, Iars1, Ide, Ifitm1, Ifitm2, Ifitm3, Ifrd2, Igfbp4, Immt, Ino80b, Ino80c, Ino80d, Ino80e, Ip6k1, Ip6k2, Ipmk, Iqgap2, Irf2, Iscu, Itga5, Itm2b, Iyd, Jund, Kars1, Kat2a, Kat2b, Kdelr2, Kdm2a, Klc2, Klf6, Klf7, Klhdc3, Klk1b4, Kmt2e, Kmt5c, Kng2, Krt8, L2hgdh, Lacc1, Lars1, Lbh, Lcat, Ldha, Lgals3bp, Lgals9, Lgsn, Lmbrd1, Lmo4, Lpar6, Lpp, Lrat, Lrp5, Lrrc24, Lrrc8d, Lsm12, Lsm2, Lsm3, Lsm5, Lsm6, Lss, Luc7l2, Luc7l3, Macroh2a1, Maea, Man1b1, Map1lc3a, Map3k3, Marveld1, Mau2, Mbd2, Mbd3, Mbl2, Mbnl2, Mcts1, Med29, Mettl1, Mettl22, Mfhas1, Mgp, Mif, Mob3b, Mocs1, Mocs3, Mospd3, Mpc2, Mpdu1, Mprip, Mpv17, Mrc1, Mrpl11, Mrpl22, Mrpl23, Mrpl30, Mrpl33, Mrpl4, Mrpl40, Mrpl51, Mrpl53, Mrpl54, Mrps12, Mrps18b, Mrps21, Mrps7, Msrb1, Mt2, Mtch2, Mterf4, Mtpn, Myg1, Myo18a, N4bp2l1, Hemk2, Naa10, Naa60, Naa80, Nabp2, Nacc2, Nags (PMID 34813904)
- Nars1, Nucleolin, mt-Nd1, mt-Nd3, mt-Nd4l, mt-Nd6, Ndufa1, Ndufa10, Ndufa11, Ndufa12, Ndufa3, Ndufa5, Ndufaf4, Ndufb6, Ndufc1, Ndufs2, Ndufs5-ps, Ndufv2, Nfic, Nfix, Nfkb1, Nfkbib, Nfs1, Nhp2, Nme1, Nmi, Nol6, Nop16, Nop58, Npm1, Nptn, Nr1h3, Nrbp2, Nsfl1c, Nucb1, Nudt9, Nup205, Nupr1, Odc1, Ola1, Oma1, Onecut2, Opa3, Orm2, Osbpl1a, Ost4, Otud7b, P4hb, Pa2g4, Pabpn1, Paf1, Pah, Pam16, Pcbp1, Pcbp2, Pcdh1, Pcyt1a, Pcyt2, Pdap1, Pdzd11, Pemt, Pex11a, Pex13, Pglyrp1, Phf2, Phf21a, Phpt1, Pias4, Pigq, Pigt, Pip4k2b, Pip5k1a, Pja2, Pkm, Pld4, Plekho2, Plg, Plpp5, Pltp, Pno1, Pnp, Pnpo, Polb, Pold2, Polr1d, Polr1g, Polr2a, Polr2j, Polr2l, Polr3k, Por, Ppm1g, Ppp1r11, Ppp1r18, Ppp2cb, Ppp2r1a, Ppp2r2d, Pptc7, Prdx4, Prep, Prkaa2, Prorsd1, Prrg2, Psmb3, Psmc5, Psmd1, Psmd13, Psme1, Psme3, Ptgr3, Ptms, Ptpn21, Ptrh2, Purb, Pym1, Qprt, Rab21, Rab26os, Rab4a, Rab7, Rabl6, Rack1, Rad23a, Rad23b, Rassf7, Rbck1, Rbis, Rbmx, Rbp1, Rbpms2, Rdh7, Reep6, Rfesd, Rfng, Rgs5, Rhbdd1, Rheb, Rmdn3, Rnaseh2b, Rnaset2b, Rnf187, Rogdi, Romo1, Rp9, Rpa3, Rpl11, Rpl15, Rpl19, Rpl27, Rpl31-ps1 (PMID 34813904)
- Rpl31-ps15, Rpl31-ps16, Rpl31-ps20, Rpl36al, Rpl37, Rpl38, Rpl39, Rpl7a, Rpl7a-ps3, Rpl8, Rplp2, Rps12, Rps12-ps3, Rps18-ps6, Rps24, Rps27l, Rps28, Rps29, Rps8, Rrp1, Rrp1b, Rsl24d1, Ruvbl1, Ruvbl2, Rxylt1, S100a1, Saa3, Samd4b, Sar1b, Sars1, Sart1, Scaf1, Scamp3, Scamp4, Scly, Sdc1, Sdc3, Sdf4, Sdr39u1, Sel1l3, Selenbp2, Selenos, Selenow, Sema4g, Sepsecs, Serinc1, Serinc2, Serpina1a, Serpina1b, Serpind1, Serpinf2, Sertad3, Sidt2, Sirt2, Ski, Slc11a2, Slc25a39, Slc25a5, Slc35h1, Slc38a3, Slc38a7, Slc44a3, Slc46a1, Slc6a6, Slirp, Smim12, Smim26, Smyd2, Snai2, Snapc4, Snd1, Snrnp70, Snrpa, Snrpb, Snrpg, Snx9, Sod1, Spacdr, Spin1, Spryd3, Sqstm1, Srd5a1, Sri, Srm, Srpra, Srprb, Srsf10, Srsf11, Ssbp3, Ssr2, St13, Stard13, Stard3, Steap4, Stip1, Stk4, Stk40, Stt3a, Stx18, Stxbp6, Sugp1, Sumo2, Susd4, Tab2, Tacc2, Tafazzin, Tagln2, Tap1, Tbc1d13, Tbc1d20, Tbc1d7, Tbl1x, Tbrg1, Tceal8, Tcerg1, Tdg, Tdo2, Tecr, Tex2, Them6, Timm17a, Timm50, Timm8a1, Timm8b, Tjp3, Tkfc, Tle5, Tm6sf2, Tm7sf3, Tm9sf3, Tmcc1, Tmco1, Tmed9, Tmem106c, Tmem115, Tmem150a, Tmem176a, Tmem176b, Tmem179b, Tmem205, Tmem234, Tmem258, Tmem42, Tmem59, Tmem63b, Tmem82, Tmem9, Tmem94, Tmprss6, Tmsb10 (PMID 34813904)
- Tmsb4x, Tnfrsf1a, Tnrc6a, Tomm6, Tomm7, Tor1aip1, Tpcn1, Tpgs1, Tpmt, Tpp2, Tpra1, Tpt1, Trabd, Triap1, Trim2, Trim27, Trim8, Trip6, Trit1, Trnau1ap, Trp53, Trpc4ap, Tsg101, Tst, Tuba4a, Txn1, Txnrd1, Uba3, Uba52, Ube2g1, Ube2m, Ube2v1, Ubl7, Uchl3, Ufd1, Ugt1a1, Ugt1a6a, Ugt2a3, Unc93b1, Uqcr11, Uqcrh, Uqcrq, Use1, Usp1, Usp7, Utp4, Vamp4, Vat1, Vcf2, Vma21, Vps25, Wapl, Was, Washc4, Wdr6, Wdr74, Wfdc21, Wfs1, Wipi2, Xpnpep3, Ybx3, Ykt6, Zbtb20, Zbtb7a, Zcchc17, Zcchc7, Zfp385b, Zfp524, Zfp707, Zfp91, Zfp943, Zhx3, Zmat1, Zmiz1, Zmiz2, Znrf1, Zwint (PMID 34813904)

The compound affects the expression of mRNA:
- Acsl5, Actb, Adnp, Alad, Amdhd1, Amy1, Ankhd1, Anxa7, Apob, Arcn1, Arhgef18, Atp5f1c, Atp5f1e, Atp6ap1, C4b, Cox6c, Ctdsp1, Ctsb, Ddx6, Dera, Desi1, Dnaja3, Dpp8, Dynlrb1, Eif1, Eif4a2, Eno1, Ep400, Fam91a1, Fgg, Fkbp1a, Foxp1, Gabarap, Gdi2, Golga2, Gtf2i, Hdgf, Hibadh, Hnrnpk, Inhca, Irak1, Klhl21, Lonp2, Magt1, Map2k4, Mapk1, Mix23, Mrpl28, mt-Nd5, Ndufc2, Ndufv1, Nfib, Nudt21, Nup50, Pcmtd1, Pcsk7, Pdcd10, Phc2, Plec, Pmpcb, Pnpla8, Ppp4c, Prrc2a, Ptgr2, Pttg1ip, Qdpr, Ran, Rasa1, Rsrc2, Sap30l, Sdhc, Serpinc1, Skp1, Slc35a3, Spg7, Stard10, Tax1bp1, Tcf4, Trappc6b, Trim25, Tut7, Xbp1 (PMID 34813904)

Compound: methidathion (MeSH C005828)
